Oliveira2022 - GSM Model of the Xylella fastidiosa’s_iMS508 (BioModels MODEL2205020002): Aminobenzoate degradation
Organism: Xylella fastidiosa
2 reactions and 1 gene.

1. (S)-3-Hydroxybutanoyl-CoA<=>Crotonoyl-CoA+H2O (R03026__cytop), EC 4.2.1.17
   (S)-3-Hydroxybutanoyl-CoA ⇌ H2O + Crotonoyl-CoA  (cytoplasmic)
   Genes: B9J09_RS09120

2. 4-Carboxy-2-hydroxy-6-methoxy-6-oxohexa-2,4-dienoate<=>2-Pyrone-4,6-dicarboxylate+Methanol (R09274__cytop)
   4-Carboxy-2-hydroxy-6-methoxy-6-oxohexa-2,4-dienoate ⇌ 2-Pyrone-4,6-dicarboxylate + Methanol  (cytoplasmic)